Possible Homo sapiens genes, matched automatically to the figure's text: NOD2, CARD9, TAB3, TAB2, C2, JUN

Caption: The NLR Nod2 recognizes bacterial PGN fragments such as MDP and activates NF-κB and MAPK signaling via the indicated proteins leading to the transcriptional upregulation of a variety of proinflammatory cytokines and antimicrobial peptides. Negative feedback regulation occurs upon induction of the deubiquitanase A20. The posttranslational regulation of various components of the pathway is indicated by green circles (phosphorylation) and red or blue circles (ubiquitination). In the case of RICK, K63-mediated polyubiquitination at K209 is essential for recruitment of Tak1. For NEMO, K48-mediated ubiquitination at residue K399 targets it for proteasome-dependent degradation. K63-linked polyubiquitination at amino acid K285 is important for complex formation with RICK ().
Paper: Function of Nod-like Receptors in Microbial Recognition and Host Defense. Luigi Franchi, et al. Immunol Rev. ;227(1):106-128. PMC2679989, F1
Pathway figure: Function of Nod-like Receptors in Microbial Recognition and Host Defense
